Organism: Saccharomyces cerevisiae (strain ATCC 204508 / S288c) (Baker's yeast)

Sub-pathway: N(1)-(5-phospho-D-ribosyl)glycinamide from 5-phospho-alpha-D-ribose 1-diphosphate
Step 1 of 2: Amidophosphoribosyltransferase, gene ADE4 (YMR300C), UniProt P04046, EC 2.4.2.14
  5-phospho-beta-D-ribosylamine + L-glutamate + diphosphate = 5-phospho-alpha-D-ribose 1-diphosphate + L-glutamine + H2O [RHEA:14905]
  Cofactors: Mg(2+)
Step 2 of 2: Bifunctional purine biosynthetic protein ADE5,7, gene ADE57 (YGL234W), UniProt P07244, EC 6.3.4.13, 6.3.3.1
  5-phospho-beta-D-ribosylamine + glycine + ATP = N(1)-(5-phospho-beta-D-ribosyl)glycinamide + ADP + phosphate + H(+) [RHEA:17453]
  2-formamido-N(1)-(5-O-phospho-beta-D-ribosyl)acetamidine + ATP = 5-amino-1-(5-phospho-beta-D-ribosyl)imidazole + ADP + phosphate + H(+) [RHEA:23032]
  Cofactors: Mg(2+), Mn(2+)
  Location: Cytoplasm

Sub-pathway: N(2)-formyl-N(1)-(5-phospho-D-ribosyl)glycinamide from N(1)-(5-phospho-D-ribosyl)glycinamide (10-formyl THF route)
Step 1 of 1: Phosphoribosylglycinamide formyltransferase, gene ADE8 (YDR408C), UniProt P04161, EC 2.1.2.2
  N(1)-(5-phospho-beta-D-ribosyl)glycinamide + (6R)-10-formyltetrahydrofolate = N(2)-formyl-N(1)-(5-phospho-beta-D-ribosyl)glycinamide + (6S)-5,6,7,8-tetrahydrofolate + H(+) [RHEA:15053]

Sub-pathway: 5-amino-1-(5-phospho-D-ribosyl)imidazole from N(2)-formyl-N(1)-(5-phospho-D-ribosyl)glycinamide
Step 1 of 2: Phosphoribosylformylglycinamidine synthase, gene ADE6 (YGR061C), UniProt P38972, EC 6.3.5.3
  N(2)-formyl-N(1)-(5-phospho-beta-D-ribosyl)glycinamide + L-glutamine + ATP + H2O = 2-formamido-N(1)-(5-O-phospho-beta-D-ribosyl)acetamidine + L-glutamate + ADP + phosphate + H(+) [RHEA:17129]
  Location: Cytoplasm
  Function: Phosphoribosylformylglycinamidine synthase involved in the purines biosynthetic pathway. Catalyzes the ATP-dependent conversion of formylglycinamide ribonucleotide (FGAR) and glutamine to yield formylglycinamidine ribonucleotide (FGAM) and glutamate (By similarity).
Step 2 of 2: Bifunctional purine biosynthetic protein ADE5,7, gene ADE57 (YGL234W), UniProt P07244, EC 6.3.4.13, 6.3.3.1
  5-phospho-beta-D-ribosylamine + glycine + ATP = N(1)-(5-phospho-beta-D-ribosyl)glycinamide + ADP + phosphate + H(+) [RHEA:17453]
  2-formamido-N(1)-(5-O-phospho-beta-D-ribosyl)acetamidine + ATP = 5-amino-1-(5-phospho-beta-D-ribosyl)imidazole + ADP + phosphate + H(+) [RHEA:23032]
  Cofactors: Mg(2+), Mn(2+)
  Location: Cytoplasm

Sub-pathway: 5-amino-1-(5-phospho-D-ribosyl)imidazole-4-carboxylate from 5-amino-1-(5-phospho-D-ribosyl)imidazole (carboxylase route)
Step 1 of 1: Phosphoribosylaminoimidazole carboxylase, gene ADE2 (YOR128C), UniProt P21264, EC 4.1.1.21
  5-amino-1-(5-phospho-D-ribosyl)imidazole-4-carboxylate + H(+) = 5-amino-1-(5-phospho-beta-D-ribosyl)imidazole + CO2 [RHEA:10792]

Sub-pathway: 5-amino-1-(5-phospho-D-ribosyl)imidazole-4-carboxamide from 5-amino-1-(5-phospho-D-ribosyl)imidazole-4-carboxylate
Step 1 of 2: Phosphoribosylaminoimidazole-succinocarboxamide synthase, gene ADE1 (YAR015W), UniProt P27616, EC 6.3.2.6
  5-amino-1-(5-phospho-D-ribosyl)imidazole-4-carboxylate + L-aspartate + ATP => (2S)-2-[5-amino-1-(5-phospho-beta-D-ribosyl)imidazole-4-carboxamido]succinate + ADP + phosphate + 2 H(+) [RHEA:22628] PMID:1756975
  Function: Catalyzes the reaction of 4-carboxy-5-aminoimidazole ribotide (CAIR) and aspartic acid with the formation of N-succinyl-5-amino-imidazole-4-carboxamide ribotide (SAICAR) in the purine biosynthesis pathway.
  Evidence for the pathway: curator inference (PMID:1756975)
Step 2 of 2: Adenylosuccinate lyase, gene ADE13 (YLR359W), UniProt Q05911, EC 4.3.2.2
  N(6)-(1,2-dicarboxyethyl)-AMP = fumarate + AMP [RHEA:16853]
  (2S)-2-[5-amino-1-(5-phospho-beta-D-ribosyl)imidazole-4-carboxamido]succinate = 5-amino-1-(5-phospho-beta-D-ribosyl)imidazole-4-carboxamide + fumarate [RHEA:23920]

Sub-pathway: 5-formamido-1-(5-phospho-D-ribosyl)imidazole-4-carboxamide from 5-amino-1-(5-phospho-D-ribosyl)imidazole-4-carboxamide (10-formyl THF route)
Step 1 of 1: Bifunctional purine biosynthesis protein ADE16, gene ADE16 (YLR028C), UniProt P54113, EC 2.1.2.3, 3.5.4.10
  (6R)-10-formyltetrahydrofolate + 5-amino-1-(5-phospho-beta-D-ribosyl)imidazole-4-carboxamide = 5-formamido-1-(5-phospho-D-ribosyl)imidazole-4-carboxamide + (6S)-5,6,7,8-tetrahydrofolate [RHEA:22192] PMID:10877846, PMID:9143321
  IMP + H2O = 5-formamido-1-(5-phospho-D-ribosyl)imidazole-4-carboxamide [RHEA:18445] PMID:10877846, PMID:9143321
  Location: Cytoplasm, cytosol
  Function: Bifunctional enzyme that catalyzes the last two steps of purine biosynthesis (PubMed:10877846, PubMed:9143321). Acts as a transformylase that incorporates a formyl group to the AMP analog AICAR (5-amino-1-(5-phospho-beta-D-ribosyl)imidazole-4-carboxamide) to produce the intermediate formyl-AICAR (FAICAR) (PubMed:10877846, PubMed:9143321). Also catalyzes the cyclization of FAICAR to IMP (PubMed:10877846, PubMed:9143321).
  Evidence for the pathway: experimental (PMID:10877846, PMID:9143321)
Step 1 of 1: Bifunctional purine biosynthesis protein ADE17, gene ADE17 (YMR120C), UniProt P38009, EC 2.1.2.3, 3.5.4.10
  (6R)-10-formyltetrahydrofolate + 5-amino-1-(5-phospho-beta-D-ribosyl)imidazole-4-carboxamide = 5-formamido-1-(5-phospho-D-ribosyl)imidazole-4-carboxamide + (6S)-5,6,7,8-tetrahydrofolate [RHEA:22192] PMID:10877846, PMID:9143321, PMID:9169872
  IMP + H2O = 5-formamido-1-(5-phospho-D-ribosyl)imidazole-4-carboxamide [RHEA:18445] PMID:10877846, PMID:9169872
  Location: Cytoplasm, cytosol
  Evidence for the pathway: experimental (PMID:10877846, PMID:9143321)

Sub-pathway: IMP from 5-formamido-1-(5-phospho-D-ribosyl)imidazole-4-carboxamide
Step 1 of 1: Bifunctional purine biosynthesis protein ADE16, gene ADE16 (YLR028C), UniProt P54113, EC 2.1.2.3, 3.5.4.10
  (6R)-10-formyltetrahydrofolate + 5-amino-1-(5-phospho-beta-D-ribosyl)imidazole-4-carboxamide = 5-formamido-1-(5-phospho-D-ribosyl)imidazole-4-carboxamide + (6S)-5,6,7,8-tetrahydrofolate [RHEA:22192] PMID:10877846, PMID:9143321
  IMP + H2O = 5-formamido-1-(5-phospho-D-ribosyl)imidazole-4-carboxamide [RHEA:18445] PMID:10877846, PMID:9143321
  Location: Cytoplasm, cytosol
  Evidence for the pathway: experimental (PMID:10877846, PMID:9143321)
Step 1 of 1: Bifunctional purine biosynthesis protein ADE17, gene ADE17 (YMR120C), UniProt P38009, EC 2.1.2.3, 3.5.4.10
  (6R)-10-formyltetrahydrofolate + 5-amino-1-(5-phospho-beta-D-ribosyl)imidazole-4-carboxamide = 5-formamido-1-(5-phospho-D-ribosyl)imidazole-4-carboxamide + (6S)-5,6,7,8-tetrahydrofolate [RHEA:22192] PMID:10877846, PMID:9143321, PMID:9169872
  IMP + H2O = 5-formamido-1-(5-phospho-D-ribosyl)imidazole-4-carboxamide [RHEA:18445] PMID:10877846, PMID:9169872
  Location: Cytoplasm, cytosol
  Evidence for the pathway: experimental (PMID:10877846, PMID:9143321)

Pathway: IMP biosynthesis via de novo pathway (purine metabolism) in Saccharomyces cerevisiae (strain ATCC 204508 / S288c) (Baker's yeast).
